ODAD1 (Homo sapiens): relations recorded in Comparative Toxicogenomics Database

ODAD1 is affected by 17beta-estradiol [PMID 31614463]; Aflatoxin B2 alpha [PMID 30157460]; Arsenic [PMID 25304211]; aflatoxin B1 [PMID 30157460]; atrazine [PMID 22378314]; benzo[a]pyrene [PMID 27901495]; benzo[e]pyrene [PMID 30157460]; entinostat [PMID 27188386]; methapyrilene [PMID 30157460].